Ortholog: calcyphosin
KEGG ortholog K23909
Symbol: CAPS

## Functional classification
- KEGG Orthology (KO) > Brite Hierarchies > Protein families: signaling and cellular processes > Domain-containing proteins not elsewhere classified
- Domain-containing proteins not elsewhere classified > EF-hand domain-containing proteins > Other EF-hand domain-containing proteins

## Genes in model organisms
- Homo sapiens (human): CAPSL, CAPS, CAPS2
- Mus musculus (house mouse): Caps2, Capsl
- Drosophila melanogaster (fruit fly): CG10126, CG31345
- Rattus norvegicus (rat): Capsl
- Danio rerio (zebrafish): caps2, capsla, capslb

## References
- Li Z et al. Prognostic evaluation of epidermal fatty acid-binding protein and calcyphosine, two proteins implicated in endometrial cancer using a proteomic approach. Int J Cancer 123:2377-83 (2008) doi:10.1002/ijc.23808
- Santiago JL et al. Study of the association between the CAPSL-IL7R locus and type 1 diabetes. Diabetologia 51:1653-8 (2008) doi:10.1007/s00125-008-1070-4
- Wang S et al. Cloning, characterization, and expression of calcyphosine 2, a novel human gene encoding an EF-hand Ca(2+)-binding protein. Biochem Biophys Res Commun 291:414-20 (2002) doi:10.1006/bbrc.2002.6461
